EC 5.1.1.10: amino-acid racemase (BRENDA) (part 1 of 4)
Reaction: an L-amino acid = a D-amino acid
Class: Isomerases > Racemases and epimerases > Acting on amino acids and derivatives
Synonyms: amino acid racemase, amino-acid racemase, ArgR, broad specificity amino acid racemase, D-amino acid racemase 1, DAR1, GkNSAAR, L-Amino acid racemase, N-succinylamino acid racemase, NSAR, Racemase, amino acid
BRENDA pathways: alanine metabolism; glutamate and glutamine metabolism; lysine metabolism; ornithine metabolism; peptidoglycan biosynthesis; serine metabolism; threonine metabolism
MetaCyc pathways: L-alanine degradation I; L-arginine degradation XIV (oxidative Stickland reaction); L-lysine biosynthesis I; L-lysine biosynthesis II; L-lysine biosynthesis VI; L-lysine degradation V; L-threonine degradation V; UDP-N-acetylmuramoyl-pentapeptide biosynthesis I (meso-diaminopimelate containing); UDP-N-acetylmuramoyl-pentapeptide biosynthesis II (lysine-containing); alanine racemization; anaerobic energy metabolism (invertebrates, cytosol); ansatrienin biosynthesis; serine racemization; staphyloferrin A biosynthesis; staphylopine biosynthesis; vancomycin resistance II
KEGG pathways: Alanine, aspartate and glutamate metabolism; Biosynthesis of secondary metabolites; Cysteine and methionine metabolism; Glycine, serine and threonine metabolism; Lysine biosynthesis; Lysine degradation; Microbial metabolism in diverse environments; Valine, leucine and isoleucine biosynthesis

Protein:
- Pseudomonas putida, Aeromonas caviae, Bacteria, Geobacillus kaustophilus, Aplysia californica, Citreicella sp. SE45, Glutamicibacter nicotianae, Glutamicibacter nicotianae NCIMB 41126, Lacticaseibacillus paracasei, Lacticaseibacillus paracasei ATCC 334, Pseudomonas putida DSM 84 [Soda 1969, Soda 1971, Kimura 1984, Roise 1984, Badet 1984, Inagaki 1987, Shen 1983, Lim 1993, Lim 1988, Asano 1988, Ishiwata 1990, Reynolds 1991, Esaki 1989, Adams 1972, Sakai 2006, Pozo-Dengra 2009a, Wuerges 2009, Würges 2009, Pozo-Dengra 2009b, Wang 2011, Payoungkiattikun 2015, Wang 2016, Kuan 2018]
- Aeromonas punctata subsp. caviae; Aeromonas caviae [Inagaki 1984]
- DSM 3263; Pseudomonas putida [Bechtold 2007]
- IFO 12996; Pseudomonas putida [Kino 2007]
- bifunctional enzyme, racemization of serine and elimination of L-serine and L-serine-O-sulfate to form pyruvate; Mus musculus, Homo sapiens [Strisovsky 2005, Strisovsky 2003, Nagayoshi 2005]
- bifunctional enzymes, racemization of serine and alpha,beta-elimination of L-serine; Mus musculus [Foltyn 2005]
- isoforms A and B, bifunctional enzymes, racemization of serine and elimination of L-serine and L-serine-O-sulfate to form pyruvate; Mus musculus [Neidle 2002]
- A0A223K4L6; Latilactobacillus sakei, Latilactobacillus sakei LT-13 [Kato 2018]
- A3TM80; Janibacter sp. HTCC2649 [Payoungkiattikun 2015]
- aaarA (Q06K28); Brucella anthropi IA / NCBIMB41129 [Payoungkiattikun 2015]
- argR (I0J1I6); Pseudomonas taetrolens [Matsui 2009]
- F7Y223; Mesorhizobium opportunistum, Mesorhizobium opportunistum WSM 2075 [Payoungkiattikun 2015]
- H0FT96; Sinorhizobium meliloti CCNWSX0020 [Payoungkiattikun 2015]
- H0FT96, SMc02413 (Q92MM4); Sinorhizobium meliloti [Payoungkiattikun 2015]
- Mvan_2918 (A1T974); Mycolicibacterium vanbaalenii, Mycolicibacterium vanbaalenii PYR-1 [Payoungkiattikun 2015]
- Oant_4493 (A6X7I5); Brucella anthropi ATCC 49188 / DSM 6882 / JCM 21032 / NBRC 15819 / NCTC 12168 [Payoungkiattikun 2015]
- Oant_4493 (A6X7I5), aaarA (Q06K28); Brucella anthropi [Payoungkiattikun 2015]
- PH0138 (O57878); Pyrococcus horikoshii, Pyrococcus horikoshii OT-3 [Kawakami 2017]
- PH0138 (O57878) (PH0138 (O57878): PH0138 gene encodes an amino acid racemase, AAR); Pyrococcus horikoshii, Pyrococcus horikoshii OT-3 [Kawakami 2015]
- Q7M181; Achromobacter obae [Payoungkiattikun 2015]
- racX (P32960); Bacillus subtilis, Bacillus subtilis 168 [Miyamoto 2017]
- Smed_5339 (A6UKD1) (i.e. Ensifer medicae strain WSM 419); Sinorhizobium medicae, Sinorhizobium medicae WSM 419 [Payoungkiattikun 2015]
- ygeA (P03813); Escherichia coli, Escherichia coli K-12 / MG1655 [Miyamoto 2017]

Reaction and mechanism:
- an L-amino acid = a D-amino acid (enzyme abstracts a hydrogen nonstereospecifically from C-4' of the coenzyme); Pseudomonas putida [Lim 1988]
- an L-amino acid = a D-amino acid (significant internal return of the alpha-hydrogen); Pseudomonas putida [Shen 1983]
- an L-amino acid = a D-amino acid (single base mechanism); Pseudomonas putida [Shen 1983]
- an L-amino acid = a D-amino acid (the racemization of ACL racemase proceeds via a two-base mechanism); Achromobacter obae [Payoungkiattikun 2015]
- an L-amino acid = a D-amino acid (the results of the mechanistic studies argue against a single base mechanism and are best rationalized in terms of a double base model where only one of the bases undergoes proton exchange with the solvent while the amino acid is enzyme-bound); Pseudomonas putida, Aeromonas caviae [Reynolds 1991]

Natural substrates and products:
- Ls-MalY is a bifunctional amino acid racemase with multiple substrate specificity, both the amino acid racemase and beta-lyase reactions of Ls-MalY are catalyzed at the same active site; Latilactobacillus sakei, Latilactobacillus sakei LT-13 [Kato 2018]
- the enzyme encoded by gene ABI14443 is an amino acid amide racemase (UniProt ID Q06K28), that shows enhanced alpha-amino-epsilon-caprolactam racemase activity on D- and L-2-aminohexano-6-lactams; Brucella anthropi, Brucella anthropi IA / NCBIMB41129 [Payoungkiattikun 2015]
- the enzyme encoded by gene CQ758817 shows enhanced alpha-amino-epsilon-caprolactam racemase activity on D- and L-2-aminohexano-6-lactams; Glutamicibacter nicotianae, Glutamicibacter nicotianae NCIMB 41126 [Payoungkiattikun 2015]
- the enzyme encoded by gene CSE45_2055 is a 2,2-dialkylglycine decarboxylase, EC 4.1.1.64 (UniProt ID D0D2T1), that shows enhanced alpha-amino-epsilon-caprolactam racemase activity on D- and L-2-aminohexano-6-lactams; Citreicella sp. SE45 [Payoungkiattikun 2015]
- the enzyme encoded by gene JNB_04915 is a Putative aminotransferase protein (UniProt ID A3TM80), that shows enhanced alpha-amino-epsilon-caprolactam racemase activity on D- and L-2-aminohexano-6-lactams; Janibacter sp. HTCC2649 [Payoungkiattikun 2015]
- the enzyme encoded by gene Mesop_2670 is an aminotransferase class-III (UniProt ID F7Y223), that shows enhanced alpha-amino-epsilon-caprolactam racemase activity on D- and L-2-aminohexano-6-lactams; Mesorhizobium opportunistum, Mesorhizobium opportunistum WSM 2075 [Payoungkiattikun 2015]
- the enzyme encoded by gene Mvan_2918 is an aminotransferase (EC 2.6.1, UniProt ID A1T974), that shows enhanced alpha-amino-epsilon-caprolactam racemase activity on D- and L-2-aminohexano-6-lactams; Mycolicibacterium vanbaalenii, Mycolicibacterium vanbaalenii PYR-1 [Payoungkiattikun 2015]
- the enzyme encoded by gene Oant_4493 is an aminotransferase class-III (UniProt ID A6X7I5), that shows enhanced alpha-amino-epsilon-caprolactam racemase activity on D- and L-2-aminohexano-6-lactams; Brucella anthropi, Brucella anthropi ATCC 49188 / DSM 6882 / JCM 21032 / NBRC 15819 / NCTC 12168 [Payoungkiattikun 2015]
- the enzyme encoded by gene SM0020_01805 is an acetylornithine transaminase (UniProt ID H0FT96), that shows enhanced alpha-amino-epsilon-caprolactam racemase activity on D- and L-2-aminohexano-6-lactams; Sinorhizobium meliloti, Sinorhizobium meliloti CCNWSX0020 [Payoungkiattikun 2015]
- the enzyme encoded by gene SMc02413 is a class-III pyridoxal-phosphate-dependent aminotransferase family protein, UniProt ID Q92MM4,that shows enhanced alpha-amino-epsilon-caprolactam racemase activity on D- and L-2-aminohexano-6-lactams; Sinorhizobium meliloti [Payoungkiattikun 2015]
- the enzyme encoded by gene Smed_5339 is an aminotransferase class-III (UniProt ID A6UKD1), that shows enhanced alpha-amino-epsilon-caprolactam racemase activity on D- and L-2-aminohexano-6-lactams; Sinorhizobium medicae, Sinorhizobium medicae WSM 419 [Payoungkiattikun 2015]
- D-Leu -> L-Leu (the enzyme is likely responsible for utilization of d-amino acids for growth); Pyrococcus horikoshii [Kawakami 2015]
- D-Met -> L-Met (the enzyme is likely responsible for utilization of d-amino acids for growth); Pyrococcus horikoshii [Kawakami 2015]
- D-Phe -> L-Phe (the enzyme is likely responsible for utilization of d-amino acids for growth); Pyrococcus horikoshii, Pyrococcus horikoshii OT-3 [Kawakami 2015]
- L-2-aminohexano-6-lactam <=> D-2-aminohexano-6-lactam; Achromobacter obae [Payoungkiattikun 2015]
- L-alanine <=> D-alanine; Pseudomonas putida, Pseudomonas putida DSM 84 [Kuan 2018]
- L-arginine <=> D-arginine; Pseudomonas putida, Pseudomonas putida DSM 84 [Kuan 2018]
- L-asparagine <=> D-asparagine; Pseudomonas putida [Kuan 2018]
- L-lysine <=> D-lysine; Lacticaseibacillus paracasei, Lacticaseibacillus paracasei ATCC 334, Pseudomonas putida, Pseudomonas putida DSM 84 [Wang 2016, Kuan 2018]
- L-Methionine <=> D-Methionine; Pseudomonas putida, Pseudomonas putida DSM 84 [Kuan 2018]
- L-serine <=> D-serine; Pseudomonas putida, Pseudomonas putida DSM 84 [Kuan 2018]

Substrates and products:
- DAR1 has no detectable activity with 100 mM L-glutamate or 100 mM L-alanine; Aplysia californica [Wang 2011]
- PH0138 gene encodes an amino acid racemase, AAR. No activity with L-Pro, D-Asp, and D-Glu; Pyrococcus horikoshii, Pyrococcus horikoshii OT-3 [Kawakami 2015]
- catalyzes nonstereospecific transamination: production of D-Glu and L-Glu from 2-oxoglutarate through transamination with L-Orn; Pseudomonas putida [Lim 1988]
- enzyme Ls-MalY shows cystathionine beta-lyase (EC 4.4.1.8) and amino acid racemase activity with various amino acids, such as Ala, Arg, Asn, Glu, Gln, His, Leu, Lys, Met, Ser, Thr, Trp, and Val, substrate specificity, overview. L-Tyr and D-Tyr are poor substrates. Thr is only converted from L- to D-Thr, but not vice versa. The epsilon-amino group of Lys233 in the primary structure of Ls-MalY likely bound to pyridoxal 5'-phosphate, and Lys233 is an essential residue for Ls-MalY to catalyze both the amino acid racemase and beta-lyase reactions. Tyr123 is a catalytic residue in the amino acid racemase reaction but strongly affects beta-lyase activity; Latilactobacillus sakei, Latilactobacillus sakei LT-13 [Kato 2018]
- enzyme RacX displays broad substrate specificity but low catalytic activity. RacX preferentially racemizes arginine, lysine, and ornithine. Histochemic product analysis and quantification by HPLC and spectroscopy; Bacillus subtilis, Bacillus subtilis 168 [Miyamoto 2017]
- enzyme YgeA displays broad substrate specificity but low catalytic activity. YgeA preferentially catalyzes the racemization of homoserine. Histochemic product analysis and quantification by HPLC and spectroscopy; Escherichia coli, Escherichia coli K-12 / MG1655 [Miyamoto 2017]
- no activity with Pro, Asp or Glu; Pyrococcus horikoshii, Pyrococcus horikoshii OT-3 [Kawakami 2015]
- no activity with: D-Glu, L-Ile, L-Phe, L-Thr, L-Val; Pseudomonas putida [Soda 1971]
- racemization and elimination activities reside at the same active site of enzyme. Racemization activity is specific to serine, elimination activity has a broader specificity for L-amino acids with a suitable leaving group at the beta-carbon; Mus musculus [Strisovsky 2005]
- ration of elimination reaction/racemization reaction for substrate L-serine is 3.7; Mus musculus [Foltyn 2005]
- the enzyme BAR has broad substrate specificity, it is active toward Met, Leu, Phe, Ile, Val, Ala, Trp, Tyr, Thr, and Ser, but no activity toward Pro, Asp, Glu, Arg, His, Gln, Cys, Lys, and Asn. In particular, the high reaction rate with Trp and Tyr, in addition to Leu, Met and Phe as substrates is a noteworthy feature of this enzyme. Histochemic analysis of D- and L-amino acid products. The Vmax values obtained with Ala, Val, Ile, Leu, and Met in D-amino acid forming reactions are lower than in L-amino acid forming reactions. By contrast, the Vmax values for Phe, Tyr, and Trp in D-amino acid forming reactions are higher than in L-amino acid forming reaction. The D-forms of Arg, His, Asn, and Gln are not quantitatively detected; Pyrococcus horikoshii, Pyrococcus horikoshii OT-3 [Kawakami 2017]
- the enzyme is active on L-2-aminohexano-6-lactam, D-2-aminohexano-6-lactam, L-alanine, L-alanine amide, L-serine amide, L-leucine amide, L-valine amide, L-methionine amide, L-phenylalanine amide, L-phenylglycine amide, and L-tyrosine amide; Sinorhizobium meliloti, Sinorhizobium meliloti CCNWSX0020 [Payoungkiattikun 2015]
- the enzyme is active on L-2-aminohexano-6-lactam, D-2-aminohexano-6-lactam, L-alanine, L-alanine amide, L-serine amide, L-leucine amide, L-valine amide, L-methionine amide, L-phenylalanine amide, and L-phenylglycine amide, and not active on L-tyrosine amide; Citreicella sp. SE45 [Payoungkiattikun 2015]
- the enzyme is active on L-2-aminohexano-6-lactam, D-2-aminohexano-6-lactam, L-alanine, L-alanine amide, L-serine amide, L-valine amide, L-methionine amide, L-phenylalanine amide, L-leucine amide, and L-phenylglycine amide, and not active on L-tyrosine amide; Achromobacter obae [Payoungkiattikun 2015]
- the enzyme is active on L-2-aminohexano-6-lactam, D-2-aminohexano-6-lactam, L-alanine, L-alanine amide, L-serine amide, L-valine amide, L-methionine amide, L-phenylalanine amide, L-phenylglycine amide, L-leucine amide, and L-tyrosine amide; Glutamicibacter nicotianae, Mesorhizobium opportunistum, Mesorhizobium opportunistum WSM 2075, Glutamicibacter nicotianae NCIMB 41126 [Payoungkiattikun 2015]
- the enzyme is active on L-2-aminohexano-6-lactam, D-2-aminohexano-6-lactam, L-alanine, L-alanine amide, L-serine amide, L-valine amide, L-methionine amide, L-phenylalanine amide, L-tyrosine amide, and L-phenylglycine amide, and not active on L-leucine amide; Sinorhizobium medicae, Brucella anthropi, Sinorhizobium medicae WSM 419, Brucella anthropi ATCC 49188 / DSM 6882 / JCM 21032 / NBRC 15819 / NCTC 12168 [Payoungkiattikun 2015]
- the enzyme is active on L-2-aminohexano-6-lactam, D-2-aminohexano-6-lactam, L-alanine, L-alanine amide, L-serine amide, L-valine amide, L-methionine amide, L-phenylalanine amide, and L-phenylglycine amide, and not active on L-leucine amide, and L-tyrosine amide; Sinorhizobium meliloti, Janibacter sp. HTCC2649, Brucella anthropi, Brucella anthropi IA / NCBIMB41129 [Payoungkiattikun 2015]
- the enzyme is active on L-2-aminohexano-6-lactam, D-2-aminohexano-6-lactam, L-alanine, L-alanine amide, L-valine amide, L-methionine amide, L-phenylalanine amide, and L-phenylglycine amide, and not active on L-leucine amide, L-serine amide, and L-tyrosine amide; Mycolicibacterium vanbaalenii, Mycolicibacterium vanbaalenii PYR-1 [Payoungkiattikun 2015]
- the enzyme predominantly shows activity toward hydrophobic and aromatic amino acids. No activity toward Arg, His, Gln, and Asn; Pyrococcus horikoshii, Pyrococcus horikoshii OT-3 [Kawakami 2017]
- the relative activity is 1 for Leu, 1.8 for L-2-aminobutyrate, 3.3 for L-Ala, 5.2 for norvaline, 5.9 for L-norleucine, 7.5 for D-Arg, 10.6 for L-Met, 13.2 for D-Lys, and 15.9 for L-ethionine; Pseudomonas putida [Soda 1969]
- 2-oxoglutarate + L-ornithine -> D-glutamate + L-glutamate; Pseudomonas putida [Lim 1988]
- D-2,4-Diaminobutyrate -> L-2,4-Diaminobutyrate (10% of the activity relative to D-Lys); Pseudomonas putida [Soda 1971]
- D-2-aminohexano-6-lactam <=> L-2-aminohexano-6-lactam; Glutamicibacter nicotianae, Achromobacter obae, Sinorhizobium medicae, Sinorhizobium meliloti, Janibacter sp. HTCC2649, Mesorhizobium opportunistum, Mycolicibacterium vanbaalenii, Brucella anthropi, Citreicella sp. SE45, Mesorhizobium opportunistum WSM 2075, Sinorhizobium meliloti CCNWSX0020, Sinorhizobium medicae WSM 419, Mycolicibacterium vanbaalenii PYR-1, Glutamicibacter nicotianae NCIMB 41126, Brucella anthropi IA / NCBIMB41129, Brucella anthropi ATCC 49188 / DSM 6882 / JCM 21032 / NBRC 15819 / NCTC 12168 [Payoungkiattikun 2015]
- D-Ala -> L-Ala (12% activity, compared to D-Lys); Pseudomonas taetrolens [Matsui 2009]
- D-Ala <=> L-Ala; Pyrococcus horikoshii [Kawakami 2017]
- D-alanine <=> L-alanine; Pyrococcus horikoshii, Latilactobacillus sakei [Kawakami 2015, Kawakami 2017, Kato 2018]
- D-Arg -> L-Arg; Pseudomonas putida, Aeromonas caviae [Soda 1969, Inagaki 1984]
- D-Arg -> L-Arg (21% of the activity relative to D-Gln); Pseudomonas putida [Asano 1988]
- D-Arg -> L-Arg (60% of the activity relative to D-Lys); Pseudomonas putida [Soda 1971]
- D-Arg -> L-Arg (65% of the activity relative to L-Lys); Aeromonas caviae [Inagaki 1987]
- D-Arg -> L-Arg (80% of the activity relative to L-Lys); Pseudomonas putida [Lim 1993]
- D-Arg -> L-Arg (95% activity, compared to D-Lys); Pseudomonas taetrolens [Matsui 2009]
- D-arginine <=> L-arginine (78.1% activity compared to LL-diaminopimelate); Bacillus subtilis [Miyamoto 2017]
- D-Asn <=> L-Asn; Pseudomonas putida [Würges 2009]
- D-Asp -> L-Asp (6% of the activity relative to D-Gln); Pseudomonas putida [Asano 1988]
- D-aspartate -> L-aspartate (lower substrate affinity for D-aspartate compared to L-aspartate); Aplysia californica [Wang 2011]
- D-ethionine -> L-ethionine (11% activity, compared to D-Lys); Pseudomonas taetrolens [Matsui 2009]
- D-Gln -> L-Gln (D-Glu is the best substrate); Pseudomonas putida [Asano 1988]
- D-homoarginine -> L-homoarginine (6.2% activity, compared to D-Lys); Pseudomonas taetrolens [Matsui 2009]
- D-homoserine <=> L-homoserine (high activity with 75% of the activity in the other direction); Escherichia coli [Miyamoto 2017]
- D-Ile <=> L-Ile; Pyrococcus horikoshii [Kawakami 2017]
- D-isoleucine <=> L-isoleucine; Pyrococcus horikoshii [Kawakami 2015, Kawakami 2017]
- D-Leu -> L-Leu (broad substrate specificity); Pyrococcus horikoshii [Kawakami 2015]
- D-Leu <=> L-Leu; Pyrococcus horikoshii [Kawakami 2017]
- D-leucine <=> L-leucine; Pyrococcus horikoshii [Kawakami 2015, Kawakami 2017]
- D-Lys -> L-Lys (100% activity); Pseudomonas taetrolens [Matsui 2009]
- D-lysine <=> L-lysine (93.5% activity compared to LL-diaminopimelate); Bacillus subtilis [Miyamoto 2017]
- D-Met -> L-Met (12% activity, compared to D-Lys); Pseudomonas taetrolens [Matsui 2009]
- D-Met -> L-Met (broad substrate specificity); Pyrococcus horikoshii [Kawakami 2015]
- D-Met <=> L-Met; Pseudomonas putida, Pyrococcus horikoshii [Würges 2009, Kawakami 2017]
- D-methionine <=> L-methionine; Pyrococcus horikoshii [Kawakami 2015, Kawakami 2017]
- D-methionine <=> L-methionine (4.8% activity compared to L-homoserine); Escherichia coli [Miyamoto 2017]
- D-norvaline -> L-norvaline (6.5% activity, compared to D-Lys); Pseudomonas taetrolens [Matsui 2009]
- D-ornithine -> L-ornithine (42% activity, compared to D-Lys); Pseudomonas taetrolens [Matsui 2009]
- D-ornithine <=> L-ornithine (46.7% activity compared to LL-diaLinopimelate); Bacillus subtilis [Miyamoto 2017]
- D-Phe -> L-Phe (1% of the velocity relative to D-Glu); Pseudomonas putida [Asano 1988]
- D-Phe -> L-Phe (Phe is the most preferred substrate among the amino acids, broad substrate specificity); Pyrococcus horikoshii, Pyrococcus horikoshii OT-3 [Kawakami 2015]
- D-Phe <=> L-Phe; Pyrococcus horikoshii [Kawakami 2017]
- D-phenylalanine <=> L-phenylalanine; Pyrococcus horikoshii [Kawakami 2015, Kawakami 2017]
- D-Ser <=> L-Ser; Aeromonas caviae [Inagaki 1987, Inagaki 1984]
- D-serine -> L-serine (similar substrate affinity for both L-serine and D-serine); Aplysia californica [Wang 2011]
- D-serine -> pyruvate + NH3 (alpha,beta-elimination reaction); Mus musculus [Foltyn 2005]
- D-serine <=> L-serine; Mus musculus, Pyrococcus horikoshii [Strisovsky 2005, Strisovsky 2003, Kawakami 2015, Kawakami 2017]
- D-serine <=> L-serine (racemization reaction); Mus musculus [Foltyn 2005]
- D-Thr <=> L-Thr; Pseudomonas putida [Lim 1993]
- D-threonine <=> L-threonine; Pyrococcus horikoshii [Kawakami 2017]
- D-Trp <=> L-Trp; Pyrococcus horikoshii [Kawakami 2017]
- D-tryptophan <=> L-tryptophan; Pyrococcus horikoshii [Kawakami 2015, Kawakami 2017]
- D-Tyr <=> L-Tyr; Pyrococcus horikoshii [Kawakami 2017]
- D-tyrosine <=> L-tyrosine; Pyrococcus horikoshii [Kawakami 2015, Kawakami 2017]
- D-Val <=> L-Val; Pyrococcus horikoshii [Kawakami 2017]
- D-valine <=> L-valine; Pyrococcus horikoshii [Kawakami 2015, Kawakami 2017]
- L-2-Aminobutyrate -> D-2-Aminobutyrate; Pseudomonas putida [Soda 1969]
- L-2-Aminobutyrate -> D-2-Aminobutyrate (4.7% of the activity relative to D-Lys); Pseudomonas putida [Soda 1971]
- L-2-aminohexano-6-lactam <=> D-2-aminohexano-6-lactam; Glutamicibacter nicotianae, Sinorhizobium medicae, Sinorhizobium meliloti, Janibacter sp. HTCC2649, Mesorhizobium opportunistum, Mycolicibacterium vanbaalenii, Brucella anthropi, Citreicella sp. SE45 [Payoungkiattikun 2015]
- L-Ala -> D-Ala; Pseudomonas putida [Soda 1969, Roise 1984]
- L-Ala -> D-Ala (6% of the activity relative to L-Lys); Pseudomonas putida [Lim 1993]
- L-Ala -> D-Ala (9% of the activity relative to D-Lys); Pseudomonas putida [Soda 1971]
- L-Ala -> D-Ala (D-Ala, 15% of the activity relative to D-Gln); Pseudomonas putida [Asano 1988]
- L-Ala <=> D-Ala; Pyrococcus horikoshii, Pyrococcus horikoshii OT-3 [Kawakami 2017]
- L-alanine <=> D-alanine; Pyrococcus horikoshii, Glutamicibacter nicotianae, Achromobacter obae, Sinorhizobium medicae, Sinorhizobium meliloti, Janibacter sp. HTCC2649, Mesorhizobium opportunistum, Mycolicibacterium vanbaalenii, Brucella anthropi, Citreicella sp. SE45, Mesorhizobium opportunistum WSM 2075, Sinorhizobium meliloti CCNWSX0020, Sinorhizobium medicae WSM 419, Mycolicibacterium vanbaalenii PYR-1, Glutamicibacter nicotianae NCIMB 41126, Brucella anthropi IA / NCBIMB41129, Brucella anthropi ATCC 49188 / DSM 6882 / JCM 21032 / NBRC 15819 / NCTC 12168, Latilactobacillus sakei, Latilactobacillus sakei LT-13 [Kawakami 2015, Kawakami 2017, Payoungkiattikun 2015, Kato 2018]
- L-alanine <=> D-alanine (0.9% activity compared to L-homoserine); Escherichia coli [Miyamoto 2017]
- L-alanine <=> D-alanine (25.9% activity compared to LL-diaminopimelate); Bacillus subtilis [Miyamoto 2017]
- L-alanine amide <=> D-alanine amide; Glutamicibacter nicotianae, Achromobacter obae, Sinorhizobium medicae, Sinorhizobium meliloti, Janibacter sp. HTCC2649, Mesorhizobium opportunistum, Mycolicibacterium vanbaalenii, Brucella anthropi, Citreicella sp. SE45, Mesorhizobium opportunistum WSM 2075, Sinorhizobium meliloti CCNWSX0020, Sinorhizobium medicae WSM 419, Mycolicibacterium vanbaalenii PYR-1, Glutamicibacter nicotianae NCIMB 41126, Brucella anthropi IA / NCBIMB41129, Brucella anthropi ATCC 49188 / DSM 6882 / JCM 21032 / NBRC 15819 / NCTC 12168 [Payoungkiattikun 2015]
- L-aminobutyrate <=> D-aminobutyrate (4.0% activity compared to LL-diaminopimelate); Bacillus subtilis [Miyamoto 2017]
- L-aminobutyrate <=> D-aminobutyrate (4.6% activity compared to L-homoserine); Escherichia coli [Miyamoto 2017]
- L-arginine <=> D-arginine; Latilactobacillus sakei [Kato 2018]
- L-arginine <=> D-arginine (90.5% activity compared to LL-diaminopimelate); Bacillus subtilis [Miyamoto 2017]
- L-Asn -> D-Asn (12% of the activity relative to L-Lys); Pseudomonas putida [Lim 1993]
- L-Asn -> D-Asn (9% of the activity relative to L-Lys); Aeromonas caviae [Inagaki 1987]
- L-Asn <=> D-Asn; Pseudomonas putida [Würges 2009]
- L-asparagine <=> D-asparagine; Latilactobacillus sakei [Kato 2018]
- L-asparagine <=> D-asparagine (10.3% activity compared to LL-diaminopimelate); Bacillus subtilis [Miyamoto 2017]
- L-asparagine <=> D-asparagine (4.9% activity compared to L-homoserine); Escherichia coli [Miyamoto 2017]
- L-aspartate -> D-aspartate (higher substrate affinity for L-aspartate compared to D-aspartate); Aplysia californica [Wang 2011]
- L-Citrulline -> D-Citrulline (16% of the activity relative to D-Lys); Pseudomonas putida [Soda 1971]
- L-Citrulline -> D-Citrulline (30% of the activity relative to L-Lys); Aeromonas caviae [Inagaki 1987]
- L-Citrulline -> D-Citrulline (45% of the activity relative to L-Lys); Pseudomonas putida [Lim 1993]
- L-Ethionine -> D-Ethionine; Pseudomonas putida, Aeromonas caviae [Soda 1969, Inagaki 1984]
- L-Ethionine -> D-Ethionine (67% of the activity relative to L-Lys); Aeromonas caviae [Inagaki 1987]
- L-Ethionine -> D-Ethionine (76% of the activity relative to D-Lys); Pseudomonas putida [Soda 1971]
- L-Ethionine -> D-Ethionine (83% of the activity relative to L-Lys); Pseudomonas putida [Lim 1993]
- L-Glu -> D-Glu; Aeromonas caviae [Inagaki 1984]
- L-Glu -> D-Glu (57% of the activity relative to L-Lys); Aeromonas caviae [Inagaki 1987]
- L-Glu -> D-Glu (80% of the activity relative to L-Lys); Pseudomonas putida [Lim 1993]
- L-Glu -> D-Glu (no activity with D-Glu); Pseudomonas putida [Asano 1988]
- L-glutamate <=> D-glutamate; Latilactobacillus sakei, Latilactobacillus sakei LT-13 [Kato 2018]
- L-glutamine <=> D-glutamine; Latilactobacillus sakei [Kato 2018]
- L-glutamine <=> D-glutamine (0.7% activity compared to L-homoserine); Escherichia coli [Miyamoto 2017]
- L-glutamine <=> D-glutamine (14.4% activity compared to LL-diaminopimelate); Bacillus subtilis [Miyamoto 2017]
- L-His -> D-His (1.8% of the activity relative to D-Lys); Pseudomonas putida [Soda 1971]
- L-His -> D-His (6% of the activity relative to L-Lys); Pseudomonas putida [Lim 1993]
- L-histidine <=> D-histidine; Latilactobacillus sakei [Kato 2018]
- L-histidine <=> D-histidine (32.1% activity compared to LL-diaminopimelate); Bacillus subtilis [Miyamoto 2017]
- L-histidine <=> D-histidine (7.9% activity compared to L-homoserine); Escherichia coli [Miyamoto 2017]
- L-Homoarginine -> L-Homoarginine (67% of the activity relative to L-Lys); Aeromonas caviae [Inagaki 1987]
- L-Homoarginine -> L-Homoarginine (80% of the activity relative to L-Lys); Pseudomonas putida [Lim 1993]
- L-Homocitrulline -> D-Homocitrulline (34% of the activity relative to L-Lys); Aeromonas caviae [Inagaki 1987]
- L-Homocitrulline -> D-Homocitrulline (45% of the activity relative to L-Lys); Pseudomonas putida [Lim 1993]
- L-Homocysteine -> D-Homocysteine (55% of the activity relative to L-Lys); Aeromonas caviae [Inagaki 1987]
- L-homoserine -> D-homoserine (12% of the activity relative to L-Lys); Aeromonas caviae [Inagaki 1987]
- L-homoserine -> D-homoserine (22% of the activity relative to L-Lys); Pseudomonas putida [Lim 1993]
- L-homoserine <=> D-homoserine (9.3% activity compared to LL-diaminopimelate); Bacillus subtilis, Bacillus subtilis 168 [Miyamoto 2017]
- L-homoserine <=> D-homoserine (best substrate); Escherichia coli, Escherichia coli K-12 / MG1655 [Miyamoto 2017]
- L-Ile <=> D-Ile; Pyrococcus horikoshii [Kawakami 2017]
- L-isoleucine <=> D-isoleucine; Pyrococcus horikoshii [Kawakami 2017]
- L-isoleucine <=> D-isoleucine (3.9% activity compared to L-homoserine); Escherichia coli [Miyamoto 2017]
- L-Leu -> D-Leu; Pseudomonas putida [Soda 1969]
- L-Leu -> D-Leu (10% of the activity relative to L-Lys); Pseudomonas putida [Lim 1993]
- L-Leu -> D-Leu (12% of the activity relative to L-Lys); Aeromonas caviae [Inagaki 1987]
- L-Leu -> D-Leu (3% of the activity relative to D-Lys); Pseudomonas putida [Soda 1971]
- L-Leu -> D-Leu (D-Leu, 13% of the activity relative to D-Gln); Pseudomonas putida [Asano 1988]
- L-Leu <=> D-Leu; Pyrococcus horikoshii, Pyrococcus horikoshii OT-3 [Kawakami 2017]
- L-leucine <=> D-leucine; Pyrococcus horikoshii, Latilactobacillus sakei [Kawakami 2015, Kawakami 2017, Kato 2018]
- L-leucine <=> D-leucine (6.6% activity compared to L-homoserine); Escherichia coli [Miyamoto 2017]
- L-leucine amide <=> D-leucine amide; Glutamicibacter nicotianae, Achromobacter obae, Mesorhizobium opportunistum, Sinorhizobium meliloti, Citreicella sp. SE45 [Payoungkiattikun 2015]
- L-Lys -> D-Lys; Pseudomonas putida, Aeromonas caviae [Soda 1969, Soda 1971, Inagaki 1987, Lim 1993, Inagaki 1984]
- L-Lys -> D-Lys (D-Lys at 22% of the activity relative to D-Gln); Pseudomonas putida [Asano 1988]
- L-lysine <=> D-lysine; Latilactobacillus sakei [Kato 2018]
- L-lysine <=> D-lysine (81.2% activity compared to LL-diaminopimelate); Bacillus subtilis [Miyamoto 2017]
- L-Met -> D-Met; Pseudomonas putida, Aeromonas caviae [Soda 1969, Reynolds 1991, Inagaki 1984]
- L-Met -> D-Met (48% of the activity relative to D-Lys); Pseudomonas putida [Soda 1971]
- L-Met -> D-Met (66% of the activity relative to L-Lys); Pseudomonas putida [Lim 1993]
- L-Met -> D-Met (67% of the activity relative to L-Lys); Aeromonas caviae [Inagaki 1987]
- L-Met -> D-Met (D-Met, 42% of the activity relative to D-Gln); Pseudomonas putida [Asano 1988]
- L-Met <=> D-Met; Pseudomonas putida, Pyrococcus horikoshii, Pyrococcus horikoshii OT-3 [Würges 2009, Kawakami 2017]
- L-Methionine <=> D-Methionine; Pseudomonas putida, Pyrococcus horikoshii, Pyrococcus horikoshii OT-3, Latilactobacillus sakei, Latilactobacillus sakei LT-13 [Bechtold 2007, Kawakami 2015, Kawakami 2017, Kato 2018]
- L-Methionine <=> D-Methionine (13.1% activity compared to LL-diaminopimelate); Bacillus subtilis [Miyamoto 2017]
- L-Methionine <=> D-Methionine (6.0% activity compared to L-homoserine); Escherichia coli, Escherichia coli K-12 / MG1655 [Miyamoto 2017]
- L-Methionine <=> D-Methionine (7.9% activity compared to L-homoserine); Escherichia coli [Miyamoto 2017]
- L-methionine amide <=> D-methionine amide; Glutamicibacter nicotianae, Achromobacter obae, Sinorhizobium medicae, Sinorhizobium meliloti, Janibacter sp. HTCC2649, Mesorhizobium opportunistum, Mycolicibacterium vanbaalenii, Brucella anthropi, Citreicella sp. SE45 [Payoungkiattikun 2015]
- L-Norleucine -> D-Norleucine; Pseudomonas putida [Soda 1969]
- L-Norleucine -> D-Norleucine (28% of the activity relative to L-Lys); Aeromonas caviae [Inagaki 1987]

References:
[Soda 1969] Soda, K.; Osumi, T. Crystalline amino acid racemase with low substrate specificity (1969), Biochem. Biophys. Res. Commun., 35, 363-368.
[Soda 1971] Soda, K.; Osumi, T. Amino acid racemase (Pseudomonas striata) (1971), Methods Enzymol., 17, 629-636.
[Kimura 1984] Kimura, T.; Esaki, N.; Tanaka, H.; Soda, K. Inactivation of amino acid racemase by S-(N-methylthiocarbamoyl)-D,L-cysteine (1984), Agric. Biol. Chem., 48, 383-388.
[Roise 1984] Roise, D.; Soda, K.; Yagi, T.; Walsh, C.T. Inactivation of the Pseudomonas striata broad specificity amino acid racemase by D and L isomers of beta-substituted alanines: kinetics, stoichiometry, active site peptide, and mechanistic studies (1984), Biochemistry, 23, 5195-5201.
[Badet 1984] Badet, B.; Floss, H.G.; Walsh, C.T. Stereochemical studies of processing of D- and L-isomers of suicide substrates by an amino acid racemase from Pseudomonas striata (1984), J. Chem. Soc. Chem. Commun., 1984, 838-840.
[Inagaki 1987] Inagaki, K.; Tanizawa, K.; Tanaka, H.; Soda, K. Purification and characterization of amino acid racemase with very broad substrate specificity from Aeromonas caviae (1987), Agric. Biol. Chem., 51, 173-180.
[Shen 1983] Shen, S.j.; Floss, H.G.; Kumagai, H.; Yamada, H.; Esaki, N.; Soda, K.; Wasserman, S.A.; Walsh, C. Mechanism of pyridoxal phosphate-dependent enzymatic amino-acid racemization (1983), J. Chem. Soc. Chem. Commun., 1983, 82-83.
[Lim 1993] Lim, Y.H.; Yokoigawa, K.; Esaki, N.; Soda, K. A new amino acid racemase with threonine alpha-epimerase activity from Pseudomonas putida: purification and characterization (1993), J. Bacteriol., 175, 4213-4217.
[Lim 1988] Lim, Y.H.; Yoshimura, T.; Kurokawa, Y.; Esaki, N.; Soda, K. Nonstereospecific transamination catalyzed by pyridoxal phosphate-dependent amino acid racemases of broad substrate specificity (1988), J. Biol. Chem., 273, 4001-4005.
[Asano 1988] Asano, Y.; Endo, K. Amino acid racemase with broad substrate specificity, its properties and use in phenylalanine racemization (1988), Appl. Microbiol. Biotechnol., 29, 523-527.
[Ishiwata 1990] Ishiwata, K.I.; Fukuhara, N.; Shimada, M.; Makiguchi, N.; Soda, K. Enzymatic production of L-tryptophan from DL-serine and indole by a coupled reaction of tryptophan synthase and amino acid racemase (1990), Biotechnol. Appl. Biochem., 12, 141-149.
[Reynolds 1991] Reynolds, K.; Martin, J.; Shen, S.J.; Esaki, N.; Soda, K.; Floss, H.G. Mechanistic studies of two amino acid racemases of broad substrate specificity from Pseudomonas striata and Aeromonas caviae (1991), J. Basic Microbiol., 31, 177-188.
[Inagaki 1984] Inagaki, K.; Tanizawa, K.; Tanaka, H.; Soda, K. Purification and properties of amino acid racemase from Aeromonas punctata subsp. caviae (1984), Prog. Clin. Biol. Res., 144A, 355-363.
[Esaki 1989] Esaki, N.; Shimoi, H.; Nakajima, N.; Oshima, T.; Tanaka, H.; Soda, K. Enzymatic in situ determination of stereospecificity of NAD-dependent dehydrogenases (1989), J. Biol. Chem., 264, 9750-9752.
[Adams 1972] Adams, E. Amino acid racemases and epimerases (1972), The Enzymes, 3rd Ed. (Boyer, P. D. , ed. ), 6, 479-507.
[Strisovsky 2005] Strisovsky, K.; Jiraskova, J.; Mikulova, A.; Rulisek, L.; Konvalinka, J. Dual substrate and reaction specificity in mouse serine racemase: identification of high-affinity dicarboxylate substrate and inhibitors and analysis of the beta-eliminase activity (2005), Biochemistry, 44, 13091-13100.
[Strisovsky 2003] Strisovsky, K.; Jiraskova, J.; Barinka, C.; Majer, P.; Rojas, C.; Slusher, B.S.; Konvalinka, J. Mouse brain serine racemase catalyzes specific elimination of L-serine to pyruvate (2003), FEBS Lett., 535, 44-48.
[Foltyn 2005] Foltyn, V.N.; Bendikov, I.; De Miranda, J.; Panizzutti, R.; Dumin, E.; Shleper, M.; Li, P.; Toney, M.D.; Kartvelishvily, E.; Wolosker, H. Serine racemase modulates intracellular D-serine levels through an alpha,beta-elimination activity (2005), J. Biol. Chem., 280, 1754-1763.
[Neidle 2002] Neidle, A.; Dunlop, D.S. Allosteric regulation of mouse brain serine racemase (2002), Neurochem. Res., 27, 1719-1724.
[Nagayoshi 2005] Nagayoshi, C.; Ishibashi, M.; Kita, Y.; Matsuoka, M.; Nishimoto, I.; Tokunaga, M. Expression, refolding and characterization of human brain serine racemase in Escherichia coli with N-terminal His-tag (2005), Protein Pept. Lett., 12, 487-490.
[Kino 2007] Kino, K.; Sato, M.; Yoneyama, M.; Kirimura, K. Synthesis of DL-tryptophan by modified broad specificity amino acid racemase from Pseudomonas putida IFO 12996 (2007), Appl. Microbiol. Biotechnol., 73, 1299-1305.
[Sakai 2006] Sakai, A.; Xiang, D.F.; Xu, C.; Song, L.; Yew, W.S.; Raushel, F.M.; Gerlt, J.A. Evolution of enzymatic activities in the enolase superfamily: N-succinylamino acid racemase and a new pathway for the irreversible conversion of D- to L-amino acids (2006), Biochemistry, 45, 4455-4462.
[Bechtold 2007] Bechtold, M.; Makart, S.; Reiss, R.; Alder, P.; Panke, S. Model-based characterization of an amino acid racemase from Pseudomonas putida DSM 3263 for application in medium-constrained continuous processes (2007), Biotechnol. Bioeng., 98, 812-824.
[Matsui 2009] Matsui, D.; Oikawa, T.; Arakawa, N.; Osumi, S.; Lausberg, F.; Staebler, N.; Freudl, R.; Eggeling, L. A periplasmic, pyridoxal-5-phosphate-dependent amino acid racemase in Pseudomonas taetrolens (2009), Appl. Microbiol. Biotechnol., 83, 1045-1054.
[Pozo-Dengra 2009a] Pozo-Dengra, J.; Martinez-Rodriguez, S.; Contreras, L.M.; Prieto, J.; Andujar-Sanchez, M.; Clemente-Jimenez, J.M.; Las Heras-Vazquez, F.J.; Rodriguez-Vico, F.; Neira, J.L. Structure and conformational stability of a tetrameric thermostable N-succinylamino acid racemase (2009), Biopolymers, 91, 757-772.
[Wuerges 2009] Wuerges, K.; Petrusevska-Seebach, K.; Elsner, M.P.; Luetz, S. Enzyme-assisted physicochemical enantioseparation processes-Part III: Overcoming yield limitations by dynamic kinetic resolution of asparagine via preferential crystallization and enzymatic racemization (2009), Biotechnol. Bioeng., 104, 1235-1239.
[Würges 2009] Würges, K.; Petrusevska, K.; Serci, S.; Wilhelm, S.; Wandrey, C.; Seidel-Morgenstern, A.; Elsner, M.; Lütz, S. Enzyme-assisted physicochemical enantioseparation processes: Part I. Production and characterization of a recombinant amino acid racemase (2009), J. Mol. Catal. B, 58, 10-16.
[Pozo-Dengra 2009b] Pozo-Dengra, J.; Martínez-Gómez, A.; Martínez-Rodríguez, S.; Clemente-Jiménez, J.; Rodríguez-Vico, F.; Heras-Vázquez, F. Racemization study on different N-acetylamino acids by a recombinant N-succinylamino acid racemase from Geobacillus kaustophilus CECT4264 (2009), Process Biochem., 44, 835-841.
[Wang 2011] Wang, L.; Ota, N.; Romanova, E.V.; Sweedler, J.V. A novel pyridoxal 5'-phosphate-dependent amino acid racemase in the Aplysia californica central nervous system (2011), J. Biol. Chem., 286, 13765-13774.
[Kawakami 2015] Kawakami, R.; Ohmori, T.; Sakuraba, H.; Ohshima, T. Identification of a novel amino acid racemase from a hyperthermophilic archaeon Pyrococcus horikoshii OT-3 induced by D-amino acids (2015), Amino Acids, 47, 1579-1587 .
[Kawakami 2017] Kawakami, R.; Sakuraba, H.; Ohmori, T.; Ohshima, T. First characterization of an archaeal amino acid racemase with broad substrate specificity from the hyperthermophile Pyrococcus horikoshii OT-3 (2017), J. Biosci. Bioeng., 124, 23-27 .
[Miyamoto 2017] Miyamoto, T.; Katane, M.; Saitoh, Y.; Sekine, M.; Homma, H. Identification and characterization of novel broad-spectrum amino acid racemases from Escherichia coli and Bacillus subtilis (2017), Amino Acids, 49, 1885-1894 .
[Payoungkiattikun 2015] Payoungkiattikun, W.; Okazaki, S.; Nakano, S.; Ina, A.; H-Kittikun, A.; Asano, Y. In silico identification for alpha-amino-epsilon-caprolactam racemases by using information on the structure and function relationship (2015), Appl. Biochem. Biotechnol., 176, 1303-1314 .
[Wang 2016] Wang, X.; Yang, L.; Cao, W.; Ying, H.; Chen, K.; Ouyang, P. Efficient production of enantiopure D-lysine from L-lysine by a two-enzyme cascade system (2016), Catalysts, 6, 168-178 .
[Kato 2018] Kato, S.; Oikawa, T. A novel bifunctional amino acid racemase with multiple substrate specificity, malY from Lactobacillus sakei LT-13 Genome-based identification and enzymological characterization (2018), Front. Microbiol., 9, 403 .
[Kuan 2018] Kuan, Y.; Thiruvengadam, V.; Lin, J.; Liu, J.; Chen, T.; Wu, H.; Wang, W.; Chen, L. Broad-specificity amino acid racemase, a novel non-antibiotic selectable marker for transgenic plants (2018), Plant Biotechnol. Rep., 12, 27-38 .